Ortholog: Ras-related protein Rab-12
KEGG ortholog K07907
Symbol: RAB12

Functional classification
- KEGG Orthology (KO) > Brite Hierarchies > Protein families: genetic information processing > Membrane trafficking
- KEGG Orthology (KO) > Brite Hierarchies > Protein families: signaling and cellular processes > Exosome
- KEGG Orthology (KO) > Brite Hierarchies > Protein families: signaling and cellular processes > GTP-binding proteins
- Membrane trafficking > Exocytosis > Small GTPases and associated proteins > Rab GTPases
- Membrane trafficking > Endosome - Lysosome transport > Rab GTPases and associated proteins > Rab GTPases
- Exosome > Exosomal proteins > Exosomal proteins of haemopoietic cells  (B-cell, T-cell, DC-cell, reticulocyte, and mast cell)
- GTP-binding proteins > Small (monomeric) G-proteins > Rab Family > Rab12/18

Genes in model organisms
- Homo sapiens (human): RAB12
- Mus musculus (house mouse): Rab12
- Rattus norvegicus (rat): Rab12
- Danio rerio (zebrafish): rab12

References
- Matsui T et al. Small GTPase Rab12 regulates constitutive degradation of transferrin receptor. Traffic 12:1432-43 (2011) doi:10.1111/j.1600-0854.2011.01240.x
